Peptidyl-tyrosine sulfation 1 (Mouse)
Organism: Mus musculus
Type: Gene Ontology causal activity model

Activities:
1. 3'-phosphoadenosine 5'-phosphosulfate transmembrane transporter activity, enabled by Slc35b2 [PMID 20011239]
   ends in: Golgi lumen (part of trans-Golgi network) [PMID 20011239]
   occurs in: Golgi membrane (part of trans-Golgi network) [PMID 20011239]
   output: 3'-phosphonato-5'-adenylyl sulfate(4-) (located in Golgi lumen (part of trans-Golgi network))
   part of: peptidyl-tyrosine sulfation [PMID 20011239]; 5'-adenylyl sulfate transmembrane transport [PMID 20011239]
   primary input: 3'-phosphonato-5'-adenylyl sulfate(4-) [PMID 20011239]
   starts from: cytosol [PMID 20011239]

2. 3'-phosphoadenosine 5'-phosphosulfate transmembrane transporter activity, enabled by Slc35b3 [PMID 20011239]
   ends in: Golgi lumen (part of trans-Golgi network) [PMID 20011239]
   occurs in: Golgi membrane (part of trans-Golgi network) [PMID 20011239]
   output: 3'-phosphonato-5'-adenylyl sulfate(4-) (located in Golgi lumen (part of trans-Golgi network))
   part of: peptidyl-tyrosine sulfation [PMID 20011239]; 5'-adenylyl sulfate transmembrane transport [PMID 20011239]
   primary input: 3'-phosphonato-5'-adenylyl sulfate(4-) [PMID 20011239]
   starts from: cytosol [PMID 20011239]

3. protein-tyrosine sulfotransferase activity, enabled by Tpst1 [PMID 9501187]
   3'-phosphonato-5'-adenylyl sulfate(4-) (located in Golgi lumen (part of trans-Golgi network)) => adenosine 3',5'-bismonophosphate(4-)
   occurs in: Golgi lumen (part of trans-Golgi network) [PMID 16859706, PMID 3121635]
   part of: peptidyl-tyrosine sulfation [PMID 9501187]

Gene products: Slc35b2, Slc35b3, Tpst1